LZIC: innate immunity interactions
Curated in InnateDB. Organism: Homo sapiens.

- IKBKG interacts with LZIC (physical association). protein array, PMID 20098747
- Ubiquitination reaction involving LZIC and UBB (ubiquitination reaction). ubiquitinase assay, T cell, T-lymphocyte cell line, PMID 24816145